Acetylcysteine
Mesocricetus auratus, Comparative Toxicogenomics Database, MeSH D000111

Interactions in context:
- Acetylcysteine inhibits the reaction [Methylmercury Compounds results in increased activity of CASP3 protein] (PMID 16918248)
- Acetylcysteine inhibits the reaction [Estradiol results in increased expression of FOS mRNA] (PMID 10326862)
- Acetylcysteine inhibits the reaction [Mercuric Chloride results in decreased secretion of INS protein] (PMID 20006636)
- Acetylcysteine inhibits the reaction [Methylmercury Compounds results in decreased secretion of INS protein] (PMID 16918248)

Effects on cell and tissue processes:
- Acetylcysteine inhibits the reaction [sodium arsenite results in increased positive regulation of stress granule assembly], in Kidney, Cell Line (PMID 28241074)
